A lipid-related gene of Arabidopsis thaliana (LIPID MAPS Proteome Database).

EC Number: 2.3.1.50
Summary: Encodes one of the two LCB2 subunits (LCB2a and LCB2b) of serine palmitoyltransferase, an enzyme involved in sphingolipid biosynthesis. LCB2a and LCB2b are functional redundant. Double mutants are gametophytic lethal.
Catalytic Activity: Palmitoyl-CoA + L-serine = CoA + 3-dehydro-D- sphinganine + CO(2).
Cofactor: Name=pyridoxal 5'-phosphate; Xref=ChEBI:CHEBI:597326; Evidence={ECO:0000250};
Disruption Phenotype: No visible phenotype. Lcb2a and lcb2b double mutant is not viable due to pollen lethality. {ECO:0000269 PubMed:18208516}.
Function: Serine palmitoyltransferase (SPT). The heterodimer formed with LCB1 constitutes the catalytic core. Plays an important role during male gametogenesis and embryogenesis. {ECO:0000269 PubMed:18208516}.
Pathway: Lipid metabolism; sphingolipid metabolism.
Similarity: Belongs to the class-II pyridoxal-phosphate-dependent aminotransferase family. {ECO:0000305}.
Subcellular Location: Endoplasmic reticulum membrane {ECO:0000250}; Single-pass membrane protein {ECO:0000250}.
Subunit: Heterodimer with LCB1. Component of the serine palmitoyltransferase (SPT) complex, composed of LCB1 and LCB2 (LCB2a or LCB2b). {ECO:0000269 PubMed:18208516}.
Tissue Specificity: Ubiquitous with the highest expression in flowers. {ECO:0000269 PubMed:18208516}.
KEGG pathways: Metabolic pathways; Sphingolipid metabolism
Reactome pathways: Sphingolipid de novo biosynthesis; Sphingolipid metabolism
GO function: pyridoxal phosphate binding (IEA); serine C-palmitoyltransferase activity (IGI)
GO process: photomorphogenesis (IMP); pollen development (IMP); sphingolipid biosynthetic process (IMP)
GO component: endoplasmic reticulum (IEA); integral component of membrane (IEA)
Domains: Aminotransferase, class I/classII; Aminotransferase, class-II, pyridoxal-phosphate binding site; Pyridoxal phosphate-dependent transferase; Pyridoxal phosphate-dependent transferase, major region, subdomain 1; Pyridoxal phosphate-dependent transferase, major region, subdomain 2

The entry described above is SPT1, serine palmitoyltransferase 1 (Arabidopsis thaliana).